tRNA Charging in Shigella flexneri 5 str. 8401
Subsystem of iSFV_1184, a genome-scale metabolic model of Shigella flexneri 5 str. 8401. It holds 22 reactions and 23 genes.

reaction | equation | compartment | EC | gene rule | PMID
Alanyl-tRNA synthetase | L-Alanine + ATP + TRNA(Ala) -> L-Alanyl-tRNA(Ala) + AMP + Diphosphate | cytosol | 6.1.1.7 | alaS [SFV_2808] | -
Aspartyl-tRNA synthetase | L-Aspartate + ATP + TRNA(Asp) -> AMP + L-Aspartyl-tRNA(Asp) + Diphosphate | cytosol | 6.1.1.12, 6.1.1.23 | aspS [SFV_1868] | -
Arginyl-tRNA synthetase | L-Arginine + ATP + TRNA(Arg) -> AMP + L-Arginyl-tRNA(Arg) + Diphosphate | cytosol | 6.1.1.19 | argS [SFV_1914] | -
Asparaginyl-tRNA synthetase | L-Asparagine + ATP + TRNA Asn -> AMP + L-Asparaginyl-tRNA(Asn) + Diphosphate | cytosol | 6.1.1.22 | asnS [SFV_0932] | -
Cysteinyl-tRNA synthetase | ATP + L-Cysteine + TRNA(Cys) -> AMP + L-Cysteinyl-tRNA(Cys) + Diphosphate | cytosol | 6.1.1.16, 6.1.1.15 | cysS [SFV_0484] | -
Seryl-tRNA synthetase (selenocystein) | ATP + L-Serine + TRNA(SeCys) -> AMP + Diphosphate + L-Seryl-tRNA(Sec) | cytosol | 6.1.1.11 | serS [SFV_0884] | -
Selenocysteine synthase | Selenophosphate + L-Seryl-tRNA(Sec) -> H+ + Phosphate + L-Selenocysteinyl-tRNA(Sec) | cytosol | 2.9.1.1 | selA [SFV_3942] | -
Glycyl-tRNA synthetase | ATP + Glycine + TRNA(Gly) -> AMP + Glycyl-tRNA(Gly) + Diphosphate | cytosol | 6.1.1.14 | glyS [SFV_3982] and glyQ [SFV_3981] | -
Glutaminyl-tRNA synthetase | ATP + L-Glutamine + TRNA(Gln) -> AMP + L-Glutaminyl-tRNA(Gln) + Diphosphate | cytosol | 6.1.1.18 | glnS [SFV_0651] | -
Isoleucyl-tRNA synthetase | ATP + L-Isoleucine + TRNA(Ile) -> AMP + L-Isoleucyl-tRNA(Ile) + Diphosphate | cytosol | 6.1.1.5 | ileS [SFV_0020] | -
Histidyl-tRNA synthetase | ATP + L-Histidine + TRNA(His) -> AMP + L-Histidyl-tRNA(His) + Diphosphate | cytosol | 6.1.1.21 | hisS [SFV_2561] | -
Lysyl-tRNA synthetase | ATP + L-Lysine + TRNA(Lys) -> AMP + L-Lysine-tRNA (Lys) + Diphosphate | cytosol | 6.1.1.6 | lysS [SFV_2938] | -
Leucyl-tRNA synthetase | ATP + L-Leucine + TRNA(Leu) -> AMP + L-Leucyl-tRNA(Leu) + Diphosphate | cytosol | 6.1.1.4 | leuS [SFV_0684] | -
Methionyl-tRNA synthetase | ATP + L-Methionine + TRNA(Met) -> AMP + L-Methionyl-tRNA (Met) + Diphosphate | cytosol | 6.1.1.10 | metG [SFV_2170] | -
Methionyl-tRNA formyltransferase | 10-Formyltetrahydrofolate + L-Methionyl-tRNA (Met) -> N-Formylmethionyl-tRNA + H+ + 5,6,7,8-Tetrahydrofolate | cytosol | 2.1.2.9 | fmt [SFV_3307] | -
Phenylalanyl-tRNA synthetase | ATP + L-Phenylalanine + TRNA(Phe) -> AMP + L-Phenylalanyl-tRNA(Phe) + Diphosphate | cytosol | 6.1.1.20 | pheT [SFV_1510] and pheS [SFV_1509] | -
Prolyl-tRNA synthetase | ATP + L-Proline + TRNA(Pro) -> AMP + Diphosphate + L-Prolyl-tRNA(Pro) | cytosol | 6.1.1.15 | proS [SFV_0178] | -
Seryl-tRNA synthetase | ATP + L-Serine + TRNA(Ser) -> AMP + Diphosphate + L-Seryl-tRNA(Ser) | cytosol | 6.1.1.11 | serS [SFV_0884] | -
Threonyl-tRNA synthetase | ATP + L-Threonine + TRNA(Thr) -> AMP + Diphosphate + L-Threonyl-tRNA(Thr) | cytosol | 6.1.1.3 | thrS [SFV_1504] | -
Tryptophanyl-tRNA synthetase | ATP + TRNA(Trp) + L-Tryptophan -> AMP + Diphosphate + L-Tryptophanyl-tRNA(Trp) | cytosol | 6.1.1.2 | trpS [SFV_3389] | -
Tyrosyl-tRNA synthetase | ATP + TRNA(Tyr) + L-Tyrosine -> AMP + Diphosphate + L-Tyrosyl-tRNA(Tyr) | cytosol | 6.1.1.1 | tyrS [SFV_1654] | -
Valyl-tRNA synthetase | ATP + TRNA(Val) + L-Valine -> AMP + Diphosphate + L-Valyl-tRNA(Val) | cytosol | 6.1.1.9 | valS [SFV_4235] | -